Organism: Buchnera aphidicola subsp. Acyrthosiphon pisum (strain APS) (Acyrthosiphon pisum symbiotic bacterium)

Sub-pathway: spermidine from putrescine
Step 1 of 1: Polyamine aminopropyltransferase, gene speE (BU209), UniProt P57305, EC 2.5.1.16
  S-adenosyl 3-(methylsulfanyl)propylamine + putrescine = S-methyl-5'-thioadenosine + spermidine + H(+) [RHEA:12721]
  Location: Cytoplasm
  Evidence for the pathway: by sequence model

Pathway: spermidine biosynthesis (amine and polyamine biosynthesis) in Buchnera aphidicola subsp. Acyrthosiphon pisum (strain APS) (Acyrthosiphon pisum symbiotic bacterium).
